Relations of Homo sapiens UMAD1 in Comparative Toxicogenomics Database, through Pathway Commons
This database curates links between chemicals and genes. Its gene-to-gene pairs are inferred by rule, often only because both genes are linked to the same chemical, so the cited papers may not show a direct effect.

UMAD1 has its expression controlled by NOG [PMID 27188386].
UMAD1 is affected by 2,3,7,8-tetrachlorodibenzodioxine [PMID 29704546]; CH-223191 [PMID 29704546]; aflatoxin B1 [PMID 30157460]; aristolochic acid A [PMID 33212167]; bisphenol A [PMID 31601247, 33376534]; cyclosporin A [PMID 27989131]; dicrotophos [PMID 28302478]; dorsomorphin [PMID 27188386]; doxorubicin [PMID 29803840]; fulvestrant [PMID 31601247]; ozone [PMID 35430440]; trichostatin A [PMID 26272509, 27188386]; valproic acid [PMID 25979313].